Protein lipoylation via endogenous pathway in Buchnera aphidicola subsp. Acyrthosiphon pisum (strain Tuc7)

Class: Protein modification

Sub-pathway: protein N(6)-(lipoyl)lysine from octanoyl-[acyl-carrier-protein]
Step 2 of 2: Lipoyl synthase, gene lipA (BUAPTUC7_266), UniProt B8D7G6, EC 2.8.1.8
  [[Fe-S] cluster scaffold protein carrying a second [4Fe-4S](2+) cluster] + N(6)-octanoyl-L-lysyl-[protein] + 2 oxidized [2Fe-2S]-[ferredoxin] + 2 S-adenosyl-L-methionine + 4 H(+) = [[Fe-S] cluster scaffold protein] + N(6)-[(R)-dihydrolipoyl]-L-lysyl-[protein] + 4 Fe(3+) + 2 hydrogen sulfide + 2 5'-deoxyadenosine + 2 L-methionine + 2 reduced [2Fe-2S]-[ferredoxin] [RHEA:16585]
  Cofactors: [4Fe-4S] cluster
  Location: Cytoplasm
  Function: Catalyzes the radical-mediated insertion of two sulfur atoms into the C-6 and C-8 positions of the octanoyl moiety bound to the lipoyl domains of lipoate-dependent enzymes, thereby converting the octanoylated domains into lipoylated derivatives.
  Evidence for the pathway: by sequence model
